4-Methylthiobutylthiohydroximate
KEGG compound C17243

Properties
* Formula: C5H11NOS2
* Exact mass: 165.0282
* Mol weight: 165.28

Reactions
* S-(4-Methylthiobutylthiohydroximoyl)-L-cysteine + H2O <=> 4-Methylthiobutylthiohydroximate + Pyruvate + Ammonia (R08667, EC 4.4.1.-)
* 4-Methylthiobutylthiohydroximate + UDP-glucose <=> 3-Methylthiopropyl-desulfoglucosinolate + UDP (R08668, EC 2.4.1.195)

Pathways
* Glucosinolate biosynthesis (map00966)
* Biosynthesis of secondary metabolites (map01110)
* 2-Oxocarboxylic acid metabolism (map01210)

Cross-references
* PubChem: 96023651
* ChEBI: 80984
* NIKKAJI: J2.806.208G
